Regulon: WHI2 regulon
Species: Saccharomyces cerevisiae S288C
Database: Gene Ontology annotations (SGD)
Regulator gene: S000005569, Whi2p

Activated targets (1):
- CTT1 (S000003320), catalase T: target of positive regulation of transcription by RNA polymerase II, mutant phenotype, during or as part of cellular response to heat, PMID 12090248
